# N1a-N1b:*-C4a:C5a-C5a
KEGG reaction class RC02431 (atom-type changes at the reaction centre, the different atoms and the matched atoms)

Substrate-product pairs
  Maleamate / N-Formylmaleamic acid

Reactions
  N-Formylmaleamic acid + H2O <=> Maleamate + Formate (R09126)

Pathways
  Nicotinate and nicotinamide metabolism (rn00760)
  Metabolic pathways (rn01100)
  Microbial metabolism in diverse environments (rn01120)

Orthologs
  N-formylmaleamate deformylase [EC:3.5.1.106] (K15357)
